MNXR200699: ribonucleoside-triphosphate:proton symport

Reaction: PMF [side 1] + a ribonucleoside 5'-triphosphate [side 1] = PMF [side 2] + a ribonucleoside 5'-triphosphate [side 2]
Mass and charge balanced. Transport between compartments.
Compounds:
- PMF (MNXM01; mnx:PMF), H, charge 1, SMILES [H+]
- a ribonucleoside 5'-triphosphate (MNXM729013; chebi:61557), C5H8O13P3*, charge -4, SMILES [*][C@@H]1O[C@H](COP(=O)([O-])OP(=O)([O-])OP(=O)([O-])[O-])[C@@H](O)[C@H]1O

The same reaction in each source database:
- MetaCyc TRANS-RXN-470 (ribonucleoside-triphosphate:proton symport): a ribonucleoside triphosphate [outside] + H+ [outside] <=> a ribonucleoside triphosphate [inside] + H+ [inside]
